PP1
Type: protein family
Organism: Homo sapiens
Identifier: SIGNOR-PF54
Members: PPP1CC, PPP1CA, PPP1CB

Curated causal relations that act on it:
PHACTR1 (Phosphatase and actin regulator 1) up-regulates the activity of PP1 (protein family) by binding.
  Evidence (PMID 21939755; Homo sapiens, HUVEC cell): Phactr-1 was previously identified as protein phosphatase 1 (PP1) α-interacting protein that possesses actin-binding domains. We showed that Phactr-1 depletion decreased PP1 activity, disrupted the fine-tuning of actin polymerization and impaired lamellipodial dynamics. Taken together our results strongly suggest that Phactr-1 is a key component in the angiogenic process.

PPP1R3B (Protein phosphatase 1 regulatory subunit 3B) up-regulates PP1 (protein family) by binding.
  Evidence (PMID 36551183; Homo sapiens, liver): In the liver, PTG and PPP1R3B(GL)are expressed at roughly equivalent levels [55], and they jointly promote hepatic glycogen mobilization and storage. PTG overexpression significantly increased glycogen content, mainly due to its ability to promote the redistribution of PP1 and glycogen synthase to glycogen granules, significantly increasing GS activity and glycogen synthesis (Figure 2)

PPP1R3C (Protein phosphatase 1 regulatory subunit 3C) up-regulates PP1 (protein family) by binding.
  Evidence (PMID 36551183; Homo sapiens, liver): In the liver, PTG and PPP1R3B(GL)are expressed at roughly equivalent levels [55], and they jointly promote hepatic glycogen mobilization and storage. PTG overexpression significantly increased glycogen content, mainly due to its ability to promote the redistribution of PP1 and glycogen synthase to glycogen granules, significantly increasing GS activity and glycogen synthesis (Figure 2)

PPP1R9B (Neurabin-2) up-regulates the activity of PP1 (protein family) by binding.
  Evidence (PMID 10194355; Homo sapiens, neuron): In the present study, the interaction between PP1 and spinophilin, a neuronal protein that targets PP1 to dendritic spines, has been characterized. . These studies support the notion that spinophilin functions in vivo as a neuronal PP1 targeting subunit by directing the enzyme to postsynaptic densities and regulating its activity toward physiological substrates.

AHCYL1 (S-adenosylhomocysteine hydrolase-like protein 1) up-regulates the activity of PP1 (protein family) by relocalization.
  Evidence (PMID 21317537; Mus musculus, pancreas): WNK kinases acted as scaffolds to recruit SPAK, which phosphorylated CFTR and NBCe1-B, reducing their cell surface expression. IRBIT opposed the effects of WNKs and SPAK by recruiting PP1 to the complex to dephosphorylate CFTR and NBCe1-B, restoring their cell surface expression,

PPP1R1B (Protein phosphatase 1 regulatory subunit 1B) down-regulates the activity of PP1 (protein family) by binding.
  Evidence (PMID 10604473; Homo sapiens, neuron; inferred from 70% of family members): DARPP-32 (dopamine and cyclic AMP-regulated phospho-protein, relative molecular mass 32,000) is converted into an inhibitor of protein phosphatase 1 when it is phosphorylated by protein kinase A (PKA) at threonine 34.

PPP1R1C (Protein phosphatase 1 regulatory subunit 1C) down-regulates the activity of PP1 (protein family) by binding.
  Evidence (PMID 18310074): IPP5, a novel inhibitor of protein phosphatase 1, suppresses tumor growth and progression of cervical carcinoma cells by inducing G2/M arrest

PPP1R2 (Protein phosphatase inhibitor 2) down-regulates PP1 (protein family) by binding.
  Evidence (PMID 18250156; Homo sapiens): Atm phosphorylates i-2 on serine 43, leading to the dissociation of the pp1-i-2 complex and the activation of pp1.

PPP1R8 (Nuclear inhibitor of protein phosphatase 1) down-regulates the activity of PP1 (protein family) by binding.
  Evidence (PMID 1322907; in vitro): We have purified two of these nuclear inhibitors of PP-1 (NIPP-1a and NIPP-1b) until homogeneity.

CDK1 (Cyclin-dependent kinase 1) down-regulates the activity of PP1 (protein family) by phosphorylation.
  Evidence (PMID 12202491; Homo sapiens): Both of these pp1 isoforms contain an arg-pro-ile/val-thr-pro-pro-arg sequence near the c terminus, a known site of phosphorylation by cdc/cdk kinases, and phosphorylation attenuates phosphatase activity.

CDK2 (Cyclin-dependent kinase 2) down-regulates the activity of PP1 (protein family) by phosphorylation.
  Evidence (PMID 12202491; Homo sapiens): Both of these pp1 isoforms contain an arg-pro-ile/val-thr-pro-pro-arg sequence near the c terminus, a known site of phosphorylation by cdc/cdk kinases, and phosphorylation attenuates phosphatase activity

CDK5 (Cyclin-dependent kinase 5) down-regulates the activity of PP1 (protein family) by phosphorylation.
  Evidence (PMID 12202491; Homo sapiens): Pp1 isoforms contain an arg-pro-ile/val-thr-pro-pro-arg sequence near the c terminus, a known site of phosphorylation by cdc/cdk kinases, and phosphorylation attenuates phosphatase activity. Increasing doses of cdk2 resulted in increased phosphorylation of the thr-320 site. Phosphorylation of this site in pp1 corresponded to decreased pp1 activity.

NEK2 (Serine/threonine-protein kinase Nek2) down-regulates PP1 (protein family) by phosphorylation.
  Evidence (PMID 10880350; Homo sapiens): Pp1 is a substrate for nek2 and phosphorylation of pp1gamma(1) on two c-terminal sites reduces its phosphatase activity. / threonine-307 and -318 appear to be equally well phosphorylated by nek2